MNXR168290: tRNA:m(4)X modification enzyme

Reaction: cytidine(4) in tRNA(Gly)(GCC) + S-adenosyl-L-methionine = 2'-O-methylcytidine(4) in tRNA(Gly)(GCC) + S-adenosyl-L-homocysteine
Not balanced or not checked.
EC numbers: 2.1.1.225 (tRNA:m(4)X modification enzyme)

The same reaction in each source database:
- Rhea 43192: cytidine(4) in tRNA(Gly)(GCC) + S-adenosyl-L-methionine = 2'-O-methylcytidine(4) in tRNA(Gly)(GCC) + S-adenosyl-L-homocysteine + H(+)
